# LSR
Organism: Homo sapiens
Protein name: Lipolysis-stimulated lipoprotein receptor

Ligands in cell-cell communication lists:
APOB (Apolipoprotein B-100): listed by Baccin 2019 (via LIANA), CellTalkDB, Cellinker (via LIANA), EMBRACE (via LIANA), ICELLNET v2, LIANA consensus, LRdb, NicheNet v2, OmniPath ligrecextra, Ramilowski 2015, connectomeDB2020, iTALK; secreted ligand; literature supported; PMID 29178324, 7615497
APOE (Apolipoprotein E): listed by CellTalkDB, Cellinker (via LIANA), ConnectomeDB2025, ICELLNET v2, LIANA consensus, OmniPath ligrecextra; PMID 29178324, 7615497, 7509190
NRG1 (Pro-neuregulin-1, membrane-bound isoform): listed by CellPhoneDB (via LIANA), LIANA consensus, NicheNet v1; predicted
DSC2 (Desmocollin-2): listed by NicheNet v1; predicted
DSG2 (Desmoglein-2): listed by NicheNet v1; predicted
JAG2 (Protein jagged-2): listed by NicheNet v1; predicted
LRPAP1 (Alpha-2-macroglobulin receptor-associated protein): listed by Cellinker (via LIANA)
PCDH7 (Protocadherin-7): listed by NicheNet v1; predicted
RABEP1 (Rab GTPase-binding effector protein 1): listed by Qiao 2014